3-hexyl-4-septyloxetan-2-one (cpd31913) in ModelSEED biochemistry

formula C16H30O2, charge 0, mass 254.412; SMILES CCCCCCCC1OC(=O)C1CCCCCC; InChIKey HWFDGUZNEOXCSG-UHFFFAOYSA-N

MetaCyc CPD-19870

Formed in:
- ATP + (2R,3S)-2-hexyl-3-hydroxydecanoate <=> PPi + AMP + 3-hexyl-4-septyloxetan-2-one (rxn42020)
Consumed in:
- 3-hexyl-4-septyloxetan-2-one => CO2 + (7Z)-pentadec-7-ene (rxn46749)